# MCC
Type: protein
Organism: Homo sapiens
Identifier: P23508
Protein name: Colorectal mutant cancer protein

Curated causal relations that act on it:
- ATR (Serine/threonine-protein kinase ATR) up-regulates the activity of MCC by phosphorylation at Ser118 (SELRSELsQSQHEVN), Ser120 (LRSELSQsQHEVNED).
  Evidence (PMID 21779472; Homo sapiens, HCT-116 cell): MCC is phosphorylated at the ATM/ATR consensus sites Ser118 and Ser120. Finally, mutation of S118/120 to alanine did not affect MCC nuclear shuttling following UV but did impair MCC G2/M checkpoint activity.
- PRKDC (DNA-dependent protein kinase catalytic subunit) up-regulates the activity of MCC by phosphorylation at Ser120 (LRSELSQsQHEVNED), Ser118 (SELRSELsQSQHEVN).
  Evidence (PMID 21779472; Homo sapiens, HCT-116 cell): MCC is phosphorylated at the ATM/ATR consensus sites Ser118 and Ser120. Finally, mutation of S118/120 to alanine did not affect MCC nuclear shuttling following UV but did impair MCC G2/M checkpoint activity.